Left side:
- (3R)-hydroxytriacontanoyl-CoA [(R)-3-hydroxytriacontanoyl-CoA(4−)]: CHEBI:76384; formula C51H90N7O18P3S, charge -4; SMILES CCCCCCCCCCCCCCCCCCCCCCCCCCC[C@@H](O)CC(=O)SCCNC(=O)CCNC(=O)[C@H](O)C(C)(C)COP(=O)([O-])OP(=O)([O-])OC[C@H]1O[C@@H](n2cnc3c(N)ncnc32)[C@H](O)[C@@H]1OP(=O)([O-])[O-]
- NAD(+) [NAD(1−)]: CHEBI:57540; formula C21H26N7O14P2, charge -1; SMILES NC(=O)c1ccc[n+]([C@@H]2O[C@H](COP(=O)([O-])OP(=O)([O-])OC[C@H]3O[C@@H](n4cnc5c(N)ncnc54)[C@H](O)[C@@H]3O)[C@@H](O)[C@H]2O)c1
Right side:
- 3-oxo-triacontanoyl-CoA [3-oxotriacontanoyl-CoA(4−)]: CHEBI:74228; formula C51H88N7O18P3S, charge -4; SMILES CCCCCCCCCCCCCCCCCCCCCCCCCCCC(=O)CC(=O)SCCNC(=O)CCNC(=O)[C@H](O)C(C)(C)COP(=O)([O-])OP(=O)([O-])OC[C@H]1O[C@@H](n2cnc3c(N)ncnc32)[C@H](O)[C@@H]1OP(=O)([O-])[O-]
- NADH [NADH(2−)]: CHEBI:57945; formula C21H27N7O14P2, charge -2; SMILES NC(=O)C1=CN([C@@H]2O[C@H](COP(=O)([O-])OP(=O)([O-])OC[C@H]3O[C@@H](n4cnc5c(N)ncnc54)[C@H](O)[C@@H]3O)[C@@H](O)[C@H]2O)C=CC1
- H(+) [hydron]: CHEBI:15378; formula H, charge 1; SMILES [H+]
Reaction SMILES (left to right): CCCCCCCCCCCCCCCCCCCCCCCCCCC[C@@H](O)CC(=O)SCCNC(=O)CCNC(=O)[C@H](O)C(C)(C)COP(=O)([O-])OP(=O)([O-])OC[C@H]1O[C@@H](N2C=NC3=C2N=CN=C3N)[C@H](O)[C@@H]1OP(=O)([O-])[O-].NC(=O)C1=CC=C[N+]([C@@H]2O[C@H](COP(=O)([O-])OP(=O)([O-])OC[C@H]3O[C@@H](N4C=NC5=C4N=CN=C5N)[C@H](O)[C@@H]3O)[C@@H](O)[C@H]2O)=C1>>CCCCCCCCCCCCCCCCCCCCCCCCCCCC(=O)CC(=O)SCCNC(=O)CCNC(=O)[C@H](O)C(C)(C)COP(=O)([O-])OP(=O)([O-])OC[C@H]1O[C@@H](N2C=NC3=C2N=CN=C3N)[C@H](O)[C@@H]1OP(=O)([O-])[O-].NC(=O)C1=CN([C@@H]2O[C@H](COP(=O)([O-])OP(=O)([O-])OC[C@H]3O[C@@H](N4C=NC5=C4N=CN=C5N)[C@H](O)[C@@H]3O)[C@@H](O)[C@H]2O)C=CC1.[H+]
Status: preliminary, chemically balanced.

Enzymes curated in Swiss-Prot (3 proteins, 3 organisms):
- Homo sapiens (Human): HSD17B4, Peroxisomal multifunctional enzyme type 2 (P51659; physiological direction left-to-right; curator inference; PMID:11734571, PMID:9482850)
- Mus musculus (Mouse): Hsd17b4, Peroxisomal multifunctional enzyme type 2 (P51660; physiological direction left-to-right; by similarity)
- Rattus norvegicus (Rat): Hsd17b4, Peroxisomal multifunctional enzyme type 2 (P97852; physiological direction left-to-right; by similarity)

Literature: PMID:35951481

These participants make up RHEA:85335: (3R)-hydroxytriacontanoyl-CoA + NAD(+) = 3-oxo-triacontanoyl-CoA + NADH + H(+)
Comment: Inferred from experimental evidence in parent RHEA:32711.
Specific form of: a very-long-chain (3R)-3-hydroxyacyl-CoA + NAD(+) = a very-long-chain 3-oxoacyl-CoA + NADH + H(+) (RHEA:78871)
